SUPT3H (SPT3 homolog, SAGA and STAGA complex component)
Homo sapiens, TRRUST v2

Content: regulatory links found by sentence-based text mining and checked by hand

Activated targets (1):
- NEDD4L (NEDD4 like E3 ubiquitin protein ligase): PMID 8649367
